Methylglyoxal Metabolism in Plasmodium berghei
Subsystem of iAM_Pb448, a genome-scale metabolic model of Plasmodium berghei. It holds 4 reactions and 5 genes.
The model file names no subsystems; reactions are grouped by the subsystem or pathway that their identifiers have in BiGG, VMH, KEGG or MetaCyc, so a group may be only a fragment of its pathway.

1. Methylglyoxal synthase (MGSA), EC 4.2.3.3
   Dihydroxyacetone phosphate => Methylglyoxal + Phosphate  (cytosol)

2. Lactoylglutathione lyase (LGTHL), EC 4.4.1.5
   Reduced glutathione + Methylglyoxal => (R)-S-Lactoylglutathione  (cytosol)
   Genes: PBANKA_093390

3. Hydroxyacylglutathione hydrolase (GLYOX), EC 3.1.2.6
   H2O + (R)-S-Lactoylglutathione => Reduced glutathione + H+ + D-Lactate  (cytosol)
   Genes: PBANKA_100400 or PBANKA_060440

4. D-Lactaldehyde:NAD+ 1-oxidoreductase (LALDO2x), EC 1.1.1.79, 1.1.1.78
   H+ + Methylglyoxal + NADH <=> D-Lactaldehyde + NAD+  (cytosol)
   Genes: PBANKA_114050 or PBANKA_103340